Pathway: peptidoglycan biosynthesis
Organism: Hamiltonella defensa subsp. Acyrthosiphon pisum (strain 5AT)

Class: Cell wall biogenesis

Member: D-alanine--D-alanine ligase, gene ddl (HDEF_1781), UniProt C4K734, EC 6.3.2.4
  2 D-alanine + ATP = D-alanyl-D-alanine + ADP + phosphate + H(+) [RHEA:11224]
  Cofactors: Mg(2+), Mn(2+)
  Location: Cytoplasm
  Evidence for the pathway: by sequence model
Member: UDP-N-acetylglucosamine 1-carboxyvinyltransferase, gene murA (HDEF_1955), UniProt C4K7J9, EC 2.5.1.7
  phosphoenolpyruvate + UDP-N-acetyl-alpha-D-glucosamine = UDP-N-acetyl-3-O-(1-carboxyvinyl)-alpha-D-glucosamine + phosphate [RHEA:18681]
  Location: Cytoplasm
  Evidence for the pathway: by sequence model
Member: UDP-N-acetylmuramate--L-alanine ligase, gene murC (HDEF_1782), UniProt C4K735, EC 6.3.2.8
  UDP-N-acetyl-alpha-D-muramate + L-alanine + ATP = UDP-N-acetyl-alpha-D-muramoyl-L-alanine + ADP + phosphate + H(+) [RHEA:23372]
  Location: Cytoplasm
  Function: Cell wall formation.
  Evidence for the pathway: by sequence model
